Organism: Streptococcus suis (strain 98HAH33)

Sub-pathway: L-threonine from L-aspartate
Step 4 of 5: Homoserine kinase, gene thrB (SSU98_0803), UniProt A4W0S2, EC 2.7.1.39
  L-homoserine + ATP = O-phospho-L-homoserine + ADP + H(+) [RHEA:13985]
  Location: Cytoplasm
  Function: Catalyzes the ATP-dependent phosphorylation of L-homoserine to L-homoserine phosphate.
  Evidence for the pathway: by sequence model

Pathway: L-threonine biosynthesis (amino-acid biosynthesis) in Streptococcus suis (strain 98HAH33).
